Pathway figure: C-T-P network of ELLS against CRC
Paper: Network pharmacology and molecular docking analysis on mechanisms of Euphorbia Lathyris L. seed in treating colorectal cancer. Xiaohong Gao, et al. BMC Cancer. 2026;26(NA). PMC13094024, F6
Automatic matches of the figure's words to Homo sapiens gene names (unchecked): ABCB1, HDAC2, AKT2, PTGER2, HMGCR, PPARG, F7, ADH1B, CHEK1, ARAF, CASP9, PRKACA, ABCC2, VDR, AR, AKT3, PRKCA, ESR1, NCOA2, CYP24A1, FASN, PGR, BCL2, F2, APAF1, ABL1, PRSS1, BAX, TNF, PML, NR3C1, WNT4, RXRA, PLAU, NFKB1, NOTCH2, GSK3B

Caption: The C-T-P network of ELLS against CRC. The purple hexagons represent compounds, the pink circle represent targets, and green V-shapes represent pathways
